A human gene variant entry

## Variations
mutation V600E; ClinVar: 13961 376069; dbSNP: rs113488022 rs121913377; COSM: 476
mutation V600K; ClinVar: 375941; dbSNP: rs121913227

## Networks
ERK signaling (cancer) (nt06210)
Melanoma (nt06268)
Thyroid cancer (nt06274)
MAPK signaling (nt06526)

## Diseases
Thyroid cancer (H00032)
Melanoma (H00038)

## Drugs that target it
Dabrafenib (DG00721): D10104<JP/US>
Encorafenib: D11053<JP/US>
Tovorafenib: D12291<US>
Vemurafenib: D09996<JP/US>

This variant is BRAF mutation.
KEGG variant 673v1, Homo sapiens
Type: Gain of function
Gene: BRAF  serine/threonine-protein kinase B-raf isoform 1

## References
Kondo T et al. Pathogenetic mechanisms in thyroid follicular-cell neoplasia. Nat Rev Cancer 6:292-306 (2006) doi:10.1038/nrc1836
Li DD et al. The role of BRAF in the pathogenesis of thyroid carcinoma. Front Biosci (Landmark Ed) 20:1068-78 (2015) doi:10.2741/4359
Richtig G et al. Beyond the BRAF(V)(600E) hotspot: biology and clinical implications of rare BRAF gene mutations in melanoma patients. Br J Dermatol 177:936-944 (2017) doi:10.1111/bjd.15436
Guadarrama-Orozco JA et al. Braf V600E mutation in melanoma: translational current scenario. Clin Transl Oncol 18:863-71 (2016) doi:10.1007/s12094-015-1469-6
Sosman JA et al. Survival in BRAF V600-mutant advanced melanoma treated with vemurafenib. N Engl J Med 366:707-14 (2012) doi:10.1056/NEJMoa1112302
